MNXR192402: ASNSYNB-RXN

Reaction: L-asparagine + diphosphate + AMP + L-glutamate = L-aspartate + L-glutamine + ATP
Not balanced or not checked.
Compounds:
- L-asparagine (MNXM1107821; chebi:58048), C4H8N2O3, charge 0, SMILES NC(=O)C[C@H]([NH3+])C(=O)[O-]
- diphosphate (MNXM11; chebi:33019), HO7P2, charge -3, SMILES [H]OP(=O)([O-])OP(=O)([O-])[O-]
- AMP (MNXM728294; chebi:456215), C10H12N5O7P, charge -2, SMILES NC1=NC=NC2=C1N=CN2[C@@H]1O[C@H](COP(=O)([O-])[O-])[C@@H](O)[C@H]1O
- L-glutamate (MNXM741173; chebi:29985), C5H8NO4, charge -1, SMILES [NH3+][C@@H](CCC(=O)[O-])C(=O)[O-]
- L-aspartate (MNXM1364497; chebi:29991), C4H6NO4, charge -1, SMILES [NH3+][C@@H](CC(=O)[O-])C(=O)[O-]
- L-glutamine (MNXM37; chebi:58359), C5H10N2O3, charge 0, SMILES NC(=O)CC[C@H]([NH3+])C(=O)[O-]
- ATP (MNXM3; chebi:30616), C10H12N5O13P3, charge -4, SMILES NC1=NC=NC2=C1N=CN2[C@@H]1O[C@H](COP(=O)([O-])OP(=O)([O-])OP(=O)([O-])[O-])[C@@H](O)[C@H]1O

The same reaction in each source database:
- ModelSEED rxn11214 (ASNSYNB-RXN; asparagine synthetase; asparagine synthetase B; reac_195): ATP + L-Aspartate + L-Glutamine = PPi + AMP + L-Glutamate + L-Asparagine
